Organism: Oryza sativa subsp. japonica
Source: iPTMnet
Note: the organism is that of the substrates

Substrates (phosphorylation sites) (3):
- LOC4327497 (elicitor-responsive protein 1-like): S44 (UniProt); PMID 23456295
- LOC4336487 (elicitor-responsive protein 3): S40 (UniProt); PMID 23456295
- LOC4340386 (sucrose synthase 2-like): S10 (UniProt); PMID 11910009

Enzyme: CPK
